L-leucine biosynthesis in Staphylococcus aureus (strain JH9)

Class: Amino-acid biosynthesis

Sub-pathway: L-leucine from 3-methyl-2-oxobutanoate
Step 1 of 4: 2-isopropylmalate synthase, gene leuA (SaurJH9_2094), UniProt A5IUK3, EC 2.3.3.13
  3-methyl-2-oxobutanoate + acetyl-CoA + H2O = (2S)-2-isopropylmalate + CoA + H(+) [RHEA:21524]
  Cofactors: Mn(2+)
  Location: Cytoplasm
  Function: Catalyzes the condensation of the acetyl group of acetyl-CoA with 3-methyl-2-oxobutanoate (2-ketoisovalerate) to form 3-carboxy-3-hydroxy-4-methylpentanoate (2-isopropylmalate).
  Evidence for the pathway: by sequence model
Step 2 of 4: 3-isopropylmalate dehydratase large subunit, gene leuC (SaurJH9_2096), UniProt A5IUK5, EC 4.2.1.33
  (2R,3S)-3-isopropylmalate = (2S)-2-isopropylmalate [RHEA:32287]
  Cofactors: [4Fe-4S] cluster
  Function: Catalyzes the isomerization between 2-isopropylmalate and 3-isopropylmalate, via the formation of 2-isopropylmaleate.
  Evidence for the pathway: by sequence model
Step 2 of 4: 3-isopropylmalate dehydratase small subunit, gene leuD (SaurJH9_2097), UniProt A5IUK6, EC 4.2.1.33
  (2R,3S)-3-isopropylmalate = (2S)-2-isopropylmalate [RHEA:32287]
  Function: Catalyzes the isomerization between 2-isopropylmalate and 3-isopropylmalate, via the formation of 2-isopropylmaleate.
  Evidence for the pathway: by sequence model
